MVD1 (SGD:S000005326)
Organism: Saccharomyces cerevisiae S288C
Type: Gene Ontology causal activity model

Annotated activities:
- MVD1 has diphosphomevalonate decarboxylase activity [PMID 1779710]
- MVD1 acts in sterol biosynthetic process [PMID 9244250]
Other statements:
- MVD1 (located in cytoplasm) [PMID 14562095]